Pathway: alpha-ribazole biosynthesis
Organism: Xanthomonas campestris pv. campestris (strain ATCC 33913 / DSM 3586 / NCPPB 528 / LMG 568 / P 25)

Class: Nucleoside biosynthesis

Sub-pathway: alpha-ribazole from 5,6-dimethylbenzimidazole
Step 1 of 2: Nicotinate-nucleotide--dimethylbenzimidazole phosphoribosyltransferase, gene cobT (XCC3059), UniProt Q8P6B1, EC 2.4.2.21
  5,6-dimethylbenzimidazole + nicotinate beta-D-ribonucleotide = alpha-ribazole 5'-phosphate + nicotinate + H(+) [RHEA:11196]
  Evidence for the pathway: by sequence model
